RHEA:57096: S-methyl-1-thio-D-xylulose 5-phosphate + AH2 = 1-deoxy-D-xylulose 5-phosphate + methanethiol + A

Participants:
- S-methyl-1-thio-D-xylulose 5-phosphate [1-methylthio-D-xylulose 5-phosphate(2−)]: CHEBI:141466; formula C6H11O7PS, charge -2; SMILES CSCC(=O)[C@@H](O)[C@H](O)COP(=O)([O-])[O-]
- AH2 [hydrogen donor]: CHEBI:17499; formula H2R, charge 0; SMILES [H]*[H]
- 1-deoxy-D-xylulose 5-phosphate [1-deoxy-D-xylulose 5-phosphate(2−)]: CHEBI:57792; formula C5H9O7P, charge -2; SMILES CC(=O)[C@@H](O)[C@H](O)COP(=O)([O-])[O-]
- methanethiol: CHEBI:16007; formula CH4S, charge 0; SMILES CS
- A [hydrogen acceptor]: CHEBI:13193; formula R, charge 0; SMILES *
Reaction SMILES (left to right): CSCC(=O)[C@@H](O)[C@H](O)COP(=O)([O-])[O-].[H]*[H]>>CC(=O)[C@@H](O)[C@H](O)COP(=O)([O-])[O-].CS.*
Status: approved, chemically balanced.
Cross-references: MetaCyc RXN-14007

Literature: PMID:23042035, PMID:25705145, PMID:29636438
